Complex I biogenesis

Organism: Homo sapiens
Source: Reactome R-HSA-6799198; GO: mitochondrial respiratory chain complex I assembly (GO:0032981)

Complex I (NADH:ubiquinone oxidoreductase or NADH dehydrogenase) utilises NADH formed from glycolysis and the TCA cycle to pump protons out of the mitochondrial matrix. It is the largest enzyme complex in the electron transport chain, containing 11 core and 34 accessory subunits. Seven subunits (ND1-6, ND4L) are encoded by mitochondrial DNA, the remainder are encoded in the nucleus. The enzyme has a FMN prosthetic group and 8 Iron-Sulfur (Fe-S) clusters. The subunits are assembled together in a coordinated manner via preassembled subcomplexes to form the mature holoenzyme. At least 24 so-called "assembly factor" proteins, acting intrinsically or transiently, are required for constructing complex I although their exact roles in the biogenesis are not fully understood (Fernandez-Vizarra et al. 2009, Mckenzie & Ryan 2010, Mimaki et al. 2012, Andrews et al. 2013; reviewed by Laube et al., 2024).
Evidence (PubMed): 24191001, 38372588, 21924235, 16760263, 20552642

Part of: Respiratory electron transport

Steps in order, forming a cycle whose starting point here is arbitrary:

Reaction 1: NUBPL transfers 4Fe-4S to NDUFV1, V2
2 NUBPL:4Fe-4S [mitochondrial matrix] + NDUFV2 [mitochondrial inner membrane] + NDUFV1 [mitochondrial inner membrane] + FMN [mitochondrial matrix] → NDUFV2:4Fe-4S [mitochondrial inner membrane] + 2 NUBPL [mitochondrial matrix] + NDUFV1:4Fe-4S:FMN [mitochondrial inner membrane]
Activated by: HSPA9:HSCB [mitochondrial matrix]
In total, eight iron-sulfur (4Fe-4S) clusters are incorporated into six subunits (mitochondrial matrix-located NDUFS1, S2, S7, S8 and mitochondrial membrane-located V1 and V2) (Andrews et al. 2013). Incorporation into NDUFS1, S2, S7 and S8 is shown in a separate reaction. The process requires the presence of the co-chaperone complex HSPA9:HSCB (Maio et al., 2017). The mechanism of transfer is unknown. NDUFV1 also binds FMN (Schuelke et al. 1998).
Where:
  NUBPL:4Fe-4S = complex of NUBPL, 4Fe-4S
  NDUFV2:4Fe-4S = complex of NDUFV2, 4Fe-4S
  NDUFV1:4Fe-4S:FMN = complex of FMN, 4Fe-4S, NDUFV1
  HSPA9:HSCB = complex of HSPA9, HSCB
Evidence (PubMed): 24191001, 9571201
Leads to: step 2, step 14

Reaction 2: NUBPL binds 4Fe-4S
NUBPL + 4Fe-4S → NUBPL:4Fe-4S
Location: mitochondrial matrix
The iron-sulfur protein NUBPL is thought to bind the cofactor [4Fe-4S] cluster and deliver it to complex I (NADH dehydrogenase) subunits during its biogenesis. The exact mechanism of transfer is unknown but defects in NUBPL are shown to cause mitochondrial complex I deficiency (MT-C1D) with a distinct MRI pattern (Sheftel et al. 2009, Kevelam et al. 2013).
Evidence (PubMed): 23553477, 19752196
Leads to: step 1, step 3

Reaction 3: NUBPL transfers 4Fe-4S to Complex I subunits
NUBPL:4Fe-4S + NDUF subunits → NDUF:4Fe-4S subunits + NUBPL
Location: mitochondrial matrix
Activated by: HSPA9:HSCB
In total, eight iron-sulfur (4Fe-4S) clusters are incorporated into six subunits (mitochondrial matrix-located NDUFS1, S2, S7, S8 and mitochondrial membrane-located V1 and V2) (Andrews et al. 2013). Incorporation into NDUFV1 and V2 (located on the mitochondrial membrane) is shown in a separate reaction. The process requires the presence of the co-chaperone complex HSPA9:HSCB (Maio et al., 2017). The mechanism of transfer in all cases is unknown.
Where:
  NDUF subunits = any of NDUFS1, NDUFS2, NDUFS7, NDUFS8
  NDUF:4Fe-4S subunits = any of NDUFS1:2x4Fe-4S, NDUFS2:4Fe-4S, NDUFS7:4Fe-4S, NDUFS8:2x4Fe-4S
  NDUFS1:2x4Fe-4S = complex of NDUFS1, 2 4Fe-4S
  NDUFS2:4Fe-4S = complex of NDUFS2, 4Fe-4S
  NDUFS7:4Fe-4S = complex of NDUFS7, 4Fe-4S
  NDUFS8:2x4Fe-4S = complex of NDUFS8, 2 4Fe-4S
Evidence (PubMed): 24191001
Leads to: step 2, step 14, step 4

Reaction 4: NDUF subunits bind to form the IP subcomplex
NDUFA9:FAD + NDUFS7:4Fe-4S + NDUFS8:2x4Fe-4S + NDUFAF7:NDUFS2:2x4Fe-4S + NDUFS3 → IP subcomplex
Location: mitochondrial matrix
The subunits NDUFS7, S8 and A9, together with NDUFS2 and S3, form an evolutionarily conserved hydrogenase module as part of the Iron-Sulfur protein fraction (IP) subcomplex (Mckenzie & Ryan 2010, Andrews et al. 2013).
Where:
  NDUFA9:FAD = complex of NDUFA9, FAD
  NDUFAF7:NDUFS2:2x4Fe-4S = complex of NDUFAF7, NDUFS2:4Fe-4S
  IP subcomplex = complex of NDUFA9:FAD, NDUFS7:4Fe-4S, NDUFS8:2x4Fe-4S, NDUFAF7:NDUFS2:2x4Fe-4S, NDUFS3
Evidence (PubMed): 24191001, 20552642
Leads to: step 9

Reaction 5: MT-ND4 is translated
MT-ND4 mRNA [mitochondrial matrix] → MT-ND4 [mitochondrial inner membrane]
Catalysed by: OXA1L:TMEM126A [mitochondrial inner membrane], membrane insertase activity (active unit: OXA1L)
Oxidase assembly 1-like protein (OXA1-like protein, OXA1L) catalyzes the cotranslational insertion of mitochondrial proteins in the inner mitochondrial membrane. OXA1L is in complex with TMEM126A which stabilizes OXA1L. In particular, the Complex I subunit MT-ND4 has been shown to require OXA1L and TMEM126A for assembly with human Complex I (Stiburek et al., 2007; D'Angelo et al., 2021; Formosa et al., 2021; Poerschke et al., 2024).
Where:
  OXA1L:TMEM126A = complex of TMEM126A, OXA1L
Evidence (PubMed): 33882309, 33879611, 38199007, 17936786
Leads to: step 6

Reaction 6: ND4, ND5 bind the 550kDa complex to form the 815kDa complex
550kDa complex + MT-ND4 + MT-ND5 → 815kDa complex
Location: mitochondrial inner membrane
Activated by: DMAC2 | DMAC1
Distal components of the membrane arm MT-ND4 and 5 associate with the 550kDa complex to form the 815kDa complex (Mckenzie & Ryan 2010, Andrews et al. 2013). Distal membrane-arm assembly complex proteins 1 and 2 (DMAC1, DMAC2) are required for the integration of ND4 and ND5. Knockout of DMAC1 or DMAC2 led to severe Complex I deficiency in HEK293T cells (Stroud et al., 2016).
Where:
  550kDa complex = complex of 315kDa subcomplex, 370 kDa subcomplex
  315kDa subcomplex = complex of MT-ND1, NDUFAF6, NDUFAF5, Intermediate 2
  Intermediate 2 = complex of Intermediate 1, HP subcomplex
  Intermediate 1 = complex of TIMMDC1, IP subcomplex, NDUFAF4, NDUFAF3
  HP subcomplex = complex of NDUFB5, NDUFB2, NDUFB3, NDUFA13, NDUFAB1 {O-phosphopantetheine-L-serine at 112}, NDUFA2, NDUFA8, NDUFA5, NDUFB10, NDUFC2, NDUFB9, NDUFB7, NDUFB11, NDUFB4, NDUFC1, NDUFA10:FAD, NDUFA1, NDUFA6, NDUFA7, NDUFB8, NDUFA11, NDUFA3, NDUFB1
  NDUFA10:FAD = complex of NDUFA10, FAD
  370 kDa subcomplex = complex of NDUFB6, MT-ND6, COA1:MT-ND2, TMEM186:MT-ND3, MCIA complex
  COA1:MT-ND2 = complex of COA1, MT-ND2
  TMEM186:MT-ND3 = complex of MT-ND3, TMEM186
  MCIA complex = complex of TMEM126B, ACAD9, ECSIT, NDUFAF1
  815kDa complex = complex of 550kDa complex, MT-ND4, MT-ND5
Evidence (PubMed): 24191001, 27626371, 20552642
Leads to: step 7

Reaction 7: Peripheral arm subunits bind the 815kDa complex to form a 980kDa complex
815kDa complex + NDUFS5 + FP subcomplex → 980kDa complex
Location: mitochondrial inner membrane
Subunits NDUFA12, NDUFS1, 4, 6, NDUFV1, 2 and 3 with the assembly factor NDUFAF2 comprises the peripheral arm, called the flavoprotein (FP) subcomplex. In addition, remaining subunits such as NDUFS5 join here (Mimaki et al. 2012).
Where:
  FP subcomplex = complex of NDUFA12, NDUFAF2, NDUFV2:4Fe-4S, NDUFS1:2x4Fe-4S, NDUFV1:4Fe-4S:FMN, NDUFS6, NDUFV3, NDUFS4
  980kDa complex = complex of 815kDa complex, NDUFS5, FP subcomplex
Evidence (PubMed): 21924235
Leads to: step 8

Reaction 8: The MCIA complex, NDUFAF2-7 all dissociate from the 980kDa complex, resulting in Complex I
980kDa complex [mitochondrial inner membrane] → TIMMDC1 [mitochondrial inner membrane] + NDUFAF7 [mitochondrial matrix] + NDUFAF2 [mitochondrial inner membrane] + NDUFAF6 [mitochondrial inner membrane] + NDUFAF5 [mitochondrial inner membrane] + NDUFAF4 [mitochondrial inner membrane] + Complex I [mitochondrial inner membrane] + MCIA complex [mitochondrial inner membrane] + NDUFAF3 [mitochondrial inner membrane]
In the last step, the MCIA complex and it is assumed all of the assembly factors (NDUFAF2-7, TIMMDC1) dissociate from the 980kDa complex to leave mature Complex I (Mckenzie & Ryan 2010, Andrews et al. 2013).
Where:
  Complex I = complex of FlavoProtein fraction, 815kDa complex (-MCIA, NDUFAF3,4,5,6,7,TIMMDC1), NDUFS5
  FlavoProtein fraction = complex of NDUFA12, NDUFV2:4Fe-4S, NDUFS1:2x4Fe-4S, NDUFV1:4Fe-4S:FMN, NDUFS6, NDUFV3, NDUFS4
  815kDa complex (-MCIA, NDUFAF3,4,5,6,7,TIMMDC1) = complex of MT-ND4, 550kDa complex (-MCIA, NDUFAF3,4,5,6,7,TIMMDC1), MT-ND5
  550kDa complex (-MCIA, NDUFAF3,4,5,6,7,TIMMDC1) = complex of 370 kDa subcomplex (-MCIA complex), 315kDa subcomplex (-NDUFAF3,4,5,6,7,TIMMDC1)
  370 kDa subcomplex (-MCIA complex) = complex of NDUFB6, MT-ND6, COA1:MT-ND2, TMEM186:MT-ND3
  315kDa subcomplex (-NDUFAF3,4,5,6,7,TIMMDC1) = complex of MT-ND1, HP subcomplex:Intermediate 1
  HP subcomplex:Intermediate 1 = complex of Intermediate 1 (-NDUFAF3,4,7, TIMMDC1), HP subcomplex
  Intermediate 1 (-NDUFAF3,4,7, TIMMDC1) = complex of NDUFA9:FAD, NDUFS7:4Fe-4S, NDUFS2:4Fe-4S, NDUFS8:2x4Fe-4S, NDUFS3
Evidence (PubMed): 24191001, 20552642
Leads to: step 11, step 9, step 12, step 14

Reaction 9: IP subcomplex binds NDUFAF3, NDUFAF4, TIMMDC1 to form Intermediate 1
TIMMDC1 [mitochondrial inner membrane] + IP subcomplex [mitochondrial matrix] + NDUFAF4 [mitochondrial inner membrane] + NDUFAF3 [mitochondrial inner membrane] → Intermediate 1 [mitochondrial inner membrane]
Complex I assembly begins with the formation of a 315kDa subcomplex, centred around the core subunits NADH dehydrogenase [ubiquinone] iron-sulfur proteins 2 and 3 (NDUFS2 and NDUFS3) (Mckenzie & Ryan 2010, Mimaki et al. 2012, Andrews et al. 2013). NDUFS2 is thought to be bound to NDUFAF7 (Carilla-Latorre et al. 2010). Defects in NDUFS2 can cause mitochondrial complex I deficiency (MT-C1D; OMIM:252010), causing a wide range of clinical disorders, ranging from lethal neonatal disease to adult-onset neurodegenerative disorders (Loeffen et al. 2001). As an initial part of the 315kDa subcomplex, the subunits NDUFS7, S8 and A9, together with NDUFS2 and S3, form an evolutionarily conserved hydrogenase module as part of the Iron-Sulfur protein fraction (IP) subcomplex (termed Intermediate 1 here) (Mckenzie & Ryan 2010, Andrews et al. 2013).
Evidence (PubMed): 24191001, 20406883, 21924235, 11220739, 20552642
Leads to: step 10

Reaction 10: Intermediate 1 binds HP subcomplex to form Intermediate 2
Intermediate 1 + HP subcomplex → Intermediate 2
Location: mitochondrial inner membrane
Activated by: LYRM2 [mitochondrial matrix]
The hydrophobic protein fraction (HP) is assembled with NDUFA3, 8, 9 and 13 amongst many others and anchored to the inner mitochondrial membrane by Intermediate 1 assembly factors NDUFAF3 (C3orf60), NDUFAF4 (C6orf66) and TIMMDC1 (C3orf1) to form Intermediate 2 (Mckenzie & Ryan 2010, Andrews et al. 2013). LYR motif-containing protein 2 (LYRM2) interacts with Complex I pre-assembly complexes via the subunit NDUFAB1, subunit of HP, in a transient manner. LYRM2 knockout cell lines of HEK293T cells showed reduced levels of a subset of complex I subunits and assembly factors (Dibley et al., 2019). We chose to annotate it as a requirement for this reaction, but the exact mechanism of LYRM2 is still unclear.
Evidence (PubMed): 24191001, 31666358, 20552642
Leads to: step 11

Reaction 11: Intermediate 2 binds MT-ND1:NDUFAF5:NDUFAF6 to form a 315kDa subcomplex
MT-ND1 + NDUFAF6 + NDUFAF5 + Intermediate 2 → 315kDa subcomplex
Location: mitochondrial inner membrane
Activated by: NDUFAF8 [mitochondrion] | PYURF [mitochondrion]
A complex I intermediate of 315kDa (reestimated from the original 400kDa) is formed centred around the core subunits NADH dehydrogenase [ubiquinone] iron-sulfur proteins 2 and 3 (NDUFS2 and NDUFS3) with other complex I subunits and assembly factor subunits (forming IP and HP subcomplexes). The IP subcomplex is anchored to the inner mitochondrial membrane by NADH-ubiquinone oxidoreductase chain 1 (MT-ND1) (together with NDUFAF5 and/or 6) (Mckenzie & Ryan 2010, Andrews et al. 2013). NADH dehydrogenase [ubiquinone] 1 alpha subcomplex assembly factor 8 (NDUFAF8) and Protein preY (PYURF, NDUFAFQ) are required for stabilization of NDUFAF5 (Floyd et al., 2016; Rensvold et al., 2022; Peker et al., 2023). Defects in NDUFAF8 cause Complex I deficiency, manifesting as Leigh syndrome (Alston et al., 2019).
Evidence (PubMed): 24191001, 27499296, 31866046, 35614220, 37159021, 20552642
Leads to: step 12, step 13

Reaction 12: COA1:MT-ND2, TMEM186:MT-ND3, MT-ND6, NDUFB6 bind the MCIA complex to form a 370kDa subcomplex
NDUFB6 + MT-ND6 + COA1:MT-ND2 + TMEM186:MT-ND3 + MCIA complex → 370 kDa subcomplex
Location: mitochondrial inner membrane
Activated by: SFXN4 | FOXRED1
Membrane arm subunits COA1:MT-ND2, TMEM186:MT-ND3, MT-ND6 and NDUFB6 associate with the assembly factors TMEM126B, NDUFAF1, ECSIT and ACAD9 (which form the MCIA complex) forming a 370kDa subcomplex (Mckenzie & Ryan 2010, Andrews et al. 2013). Formosa et al. identified TMEM186 and COA1 as components of the MCIA complex with loss of either resulting in MCIA complex defects and reduced complex I assembly (Formosa et al. 2020). Transmembrane protein 186 (TMEM186) interacts strongly with ND3 while cytochrome c oxidase assembly factor 1 homolog (COA1) interacts with ND2. Furthermore, FAD-dependent oxidoreductase domain-containing protein 1 (FOXRED1) is required for binding of NDUFB6 in Complex I (Formosa et al., 2015). Defects in FOXRED1 lead to Complex I deficiency (Fassone et al., 2010). Sideroflexin 4 (SFXN4) is also required for the assembly of this module. It interacts with newly synthesized ND6. Defects in SFXN4 cause combined oxidative phosphorylation deficiency (Jackson et al., 2022).
Evidence (PubMed): 24191001, 35333655, 20858599, 25678554, 32320651, 20552642
Leads to: step 13

Reaction 13: The 315kDa subcomplex binds the 370kDa subcomplex to form the 550kDa complex
315kDa subcomplex + 370 kDa subcomplex → 550kDa complex
Location: mitochondrial inner membrane
The 315kDa and 370kDa subcomplexes associate to form a 550kDa complex (Mckenzie & Ryan 2010, Andrews et al. 2013).
Evidence (PubMed): 24191001, 20552642
Leads to: step 6

Reaction 14: NDUF subunits bind to form the FP subcomplex
NDUFA12 [mitochondrial inner membrane] + NDUFAF2 [mitochondrial inner membrane] + NDUFV2:4Fe-4S [mitochondrial inner membrane] + NDUFS1:2x4Fe-4S [mitochondrial matrix] + NDUFV1:4Fe-4S:FMN [mitochondrial inner membrane] + NDUFS6 [mitochondrial inner membrane] + NDUFV3 [mitochondrial inner membrane] + NDUFS4 [mitochondrial inner membrane] → FP subcomplex [mitochondrial inner membrane]
Subunits NDUFA12, NDUFS1, 4, 6, NDUFV1, 2 and 3 with the assembly factor NDUFAF2 comprises the peripheral arm, called the flavoprotein (FP) subcomplex (Mimaki et al. 2012).
Evidence (PubMed): 21924235
Leads to: step 7

Genes (69): ACAD9, COA1, DMAC1, DMAC2, ECSIT, FOXRED1, HSCB, HSPA9, LYRM2, MT-ND4, ND1, ND2, ND3, ND4, ND5, ND6, NDUFA1, NDUFA10, NDUFA11, NDUFA12, NDUFA13, NDUFA2, NDUFA3, NDUFA5, NDUFA6, NDUFA7, NDUFA8, NDUFA9, NDUFAB1, NDUFAF1, NDUFAF2, NDUFAF3, NDUFAF4, NDUFAF5, NDUFAF6, NDUFAF7, NDUFAF8, NDUFB1, NDUFB10, NDUFB11, NDUFB2, NDUFB3, NDUFB4, NDUFB5, NDUFB6, NDUFB7, NDUFB8, NDUFB9, NDUFC1, NDUFC2, NDUFS1, NDUFS2, NDUFS3, NDUFS4, NDUFS5, NDUFS6, NDUFS7, NDUFS8, NDUFV1, NDUFV2, NDUFV3, NUBPL, OXA1L, PYURF, SFXN4, TIMMDC1, TMEM126A, TMEM126B, TMEM186